Pathway figure: Th17 cells have stem cell-like features and promote long-term immunity
Paper: Th17 cells have stem cell-like features and promote long-term immunity. Shuang Wei, et al. Oncoimmunology. 2012 Jul 1;1(4):516-519. PMC3382892, F2
Automatic matches of the figure's words to Mus musculus gene names (unchecked): Bc1, Csl, Hif1a, 106821731

Caption: Figure 2. Th17 stemness, HIF/Notch/Bcl2 signaling and T cell immunity. Human Th17 cells are resistant to apoptosis and long-lived memory T cells. Th17 cells express high levels of HIF-1α, Notch signaling molecules and Bcl2, and multiple stem cell core genes. HIF/Notch/Bcl2 signaling pathway controls Th17 cell survival, and promote Th17 cell-mediated T cell immunity. Th17 cells are polyfunctional and highly plastic in the chronic inflammatory environment, and would be converted into regulatory T cell-type and Th-1 type effector cells. It remains unknown if HIF/Notch/Bcl2 signaling pathway regulates Th17 cell plasticity.
